Enzyme: L-arabinonolactonase
EC 3.1.1.15
Class: Hydrolases > Acting on ester bonds > Carboxylic-ester hydrolases
Systematic name: L-arabinono-1,4-lactone lactonohydrolase

## Reaction
* L-arabinono-1,4-lactone + H2O = L-arabinonate

## Reactions in KEGG
* L-Arabinono-1,4-lactone + H2O <=> L-Arabinonate (R02526)

## Substrates
* L-arabinono-1,4-lactone; H2O

## Products
* L-arabinonate

## Pathways
* Ascorbate and aldarate metabolism (map00053)
* Metabolic pathways (map01100)

## Orthologs
* D-xylono/L-arabinono-1,4-lactonase (xacC, K24443)
* L-arabinonolactonase (araB, K13874)

## History
* EC 3.1.1.15 created 1961

## References
* WEIMBERG R and DOUDOROFF M. The oxidation of L-arabinose by Pseudomonas saccharophila. J Biol Chem 217:607-24 (1955) PMID:13271422
